Immune system and nociceptor activation
Neuraxial Cytokines in Pain States. Gilson Gonçalves dos Santos, et al. Front Immunol. 2019;10:3061. PMC6997465, F1

Immune system and nociceptor activation. (A) Cytokines released in the vicinity of the cell body of nociceptors can induce specific receptor activation and signaling cascades. Upon activation of nuclear factor (NF)-κB, mitogen-activated protein kinase (MAPK)/Janus kinase (JAK), and Smad transcription factors present in the cytoplasm are phosphorylated and translocated to the nucleus, leading to the expression of target genes, resulting in biological responses. Alternatively, downstream modulators like protein kinase C (PKC) can sensitize neurons through effects on ion channels (e.g., TRPV1 or Na+ channels). (B) In the peripheral terminus, there are additional cytokines that signal through the extracellular signal-regulated kinase (ERK) pathway and the AKT/mTOR pathways leading to phosphorylation of eIF4E, which can regulate local protein synthesis in the peripheral processes of sensory afferents. It remains unknown how these pathways directly intersect with the activities of ion channels.

Candidate Homo sapiens genes, from OCR of the figure and alias matching: TNF, TRPV1, TRPA1, NAV1, NGF, MTOR
